Reaction: UDP + NNAL-N-glucuronide = UDP-alpha-D-glucuronate + 4-(methylnitrosamino)-1-(3-pyridyl)-1-butanol
Mass and charge balanced.
Compounds:
- UDP (MNXM1102128; chebi:58223), C9H11N2O12P2, charge -3, SMILES O=C1C=CN([C@@H]2O[C@H](COP(=O)([O-])OP(=O)([O-])[O-])[C@@H](O)[C@H]2O)C(=O)N1
- NNAL-N-glucuronide (MNXM19914; chebi:82592), C16H23N3O8, charge 0, SMILES CN(CCCC(O)C1=C[N+]([C@@H]2O[C@H](C(=O)[O-])[C@@H](O)[C@H](O)[C@H]2O)=CC=C1)N=O
- UDP-alpha-D-glucuronate (MNXM1104890; chebi:58052), C15H19N2O18P2, charge -3, SMILES O=C1C=CN([C@@H]2O[C@H](COP(=O)([O-])OP(=O)([O-])O[C@H]3O[C@H](C(=O)[O-])[C@@H](O)[C@H](O)[C@H]3O)[C@@H](O)[C@H]2O)C(=O)N1
- 4-(methylnitrosamino)-1-(3-pyridyl)-1-butanol (MNXM4356; chebi:82569), C10H15N3O2, charge 0, SMILES CN(CCCC(O)C1=CN=CC=C1)N=O

The same reaction in each source database:
- KEGG: 4-(Methylnitrosamino)-1-(3-pyridyl)-1-butanol + UDP-glucuronate <=> NNAL-N-glucuronide + UDP
- ModelSEED: H+ + UDPglucuronate + 4-(Methylnitrosamino)-1-(3-pyridyl)-1-butanol = UDP + NNAL-N-glucuronide
- VMH: UDP-D-glucuronate + 4-(Methylnitrosamino)-1-(3-Pyridyl)-1-Butanol => UDP + Nnal-N-Glucuronide

Names: R09427; glucuronosyltransferase
EC numbers: 2.4.1.17 (glucuronosyltransferase)
Source identifiers: KEGG R09427, ModelSEED rxn16264, VMH HMR_7066
MetaNetX MNXR112851
